A compound

## Properties
Formula: C5H11NO
Exact mass: 101.0841
Mol weight: 101.15

## Reactions
this compound + H2O <=> Pentanoate + Ammonia (R02938, EC 3.5.1.50)

## Classification
Lipids > FA  Fatty acyls > FA08 Fatty amides > FA0801 Primary amides

The compound described above: Pentanamide
KEGG compound C01842
Also called: Valeramide

## Cross-references
CAS: 626-97-1
PubChem: 4960
ChEBI: 16459
LIPIDMAPS: LMFA08010002
J-GLOBAL: J44.090F
